Possible Homo sapiens genes, matched automatically to the figure's text: TNF, IFNG, LIF, CXCL12, PDGFRA

Caption: Multiple roles for tumor necrosis factor (TNF) receptor (TNFR) signaling in multiple sclerosis (MS) pathology. In the central nervous system (CNS), TNF is primarily expressed by astrocytes, microglia and neurons and can stimulate its own release via TNFR1. A detrimental role for TNFR1 has been described in the pathology of MS. TNFR1 signaling triggers oligodendrocyte (OLG) death and contributes to primary demyelination via macrophages. Conversely, TNFR2 has protective effects in the CNS, as the interaction with tmTNF on astrocytes stimulates remyelination and neuronal TNFR2 protects against excitotoxicity. In the periphery, TNFR2 induces the development of effector T cells, but in the CNS, microglial-expressed TNFR2 is protective. TNF, possibly via TNFR2, mediates regression of activated myelin-specific T cells. Furthermore, TNFR2 signaling also facilitates the expansion of regulatory T cells (Tregs) and improves their suppressive capacities against effector T cells. Normal arrows indicate the action of a mediator or the processes that are induced; bold arrows represent mediators produced by a specific cellular subset. T bars represent the inhibition of the indicated pathway.
Paper: A New Venue of TNF Targeting. Sophie Steeland, et al. Int J Mol Sci. 2018 May;19(5):1442. PMC5983675, F2
Pathway figure: Tumor necrosis factor receptor signaling in multiple sclerosis
